Organism: Lactococcus lactis subsp. lactis (strain IL1403) (Streptococcus lactis)

Member: Bifunctional protein GlmU, gene glmU (LL1883), UniProt Q9CEF8, EC 2.7.7.23, 2.3.1.157
  alpha-D-glucosamine 1-phosphate + acetyl-CoA = N-acetyl-alpha-D-glucosamine 1-phosphate + CoA + H(+) [RHEA:13725]
  N-acetyl-alpha-D-glucosamine 1-phosphate + UTP + H(+) = UDP-N-acetyl-alpha-D-glucosamine + diphosphate [RHEA:13509]
  Cofactors: Mg(2+)
  Location: Cytoplasm
  Evidence for the pathway: by sequence model

Pathway: LPS lipid A biosynthesis (bacterial outer membrane biogenesis) in Lactococcus lactis subsp. lactis (strain IL1403) (Streptococcus lactis).
